Carotenoid Biosynthesis

ModelSEED biochemistry holds 219 reactions in this class.

Broader classes: Terpenoid Biosynthesis; Secondary Metabolite Biosynthesis

Narrower classes: Apocarotenoid Biosynthesis; C30 Carotenoid Biosynthesis; C40 Carotenoid Biosynthesis; C50 Carotenoid Biosynthesis; Isorenieratene Biosynthesis; Lycopene Biosynthesis

Pathways whose reactions all fall in this class (43):
- β-carotene biosynthesis (2 reactions)
- β-carotene biosynthesis (engineered) (8 reactions)
- δ-carotene biosynthesis (1 reactions)
- 2,2'-dihydroxyketocarotenoids biosynthesis (6 reactions)
- 4,4'-diapolycopenedioate biosynthesis (9 reactions)
- astaxanthin biosynthesis (bacteria, fungi, algae) (19 reactions)
- astaxanthin biosynthesis (flowering plants) (10 reactions)
- astaxanthin dirhamnoside biosynthesis (1 reactions)
- bacterioruberin biosynthesis (6 reactions)
- bixin biosynthesis (5 reactions)
- C.p.450 monoglucoside biosynthesis (7 reactions)
- canthaxanthin biosynthesis (9 reactions)
- capsanthin and capsorubin biosynthesis (6 reactions)
- chlorobactene biosynthesis (2 reactions)
- crocetin biosynthesis (7 reactions)
- crocetin esters biosynthesis (12 reactions)
- decaprenoxanthin diglucoside biosynthesis (5 reactions)
- diadinoxanthin and diatoxanthin interconversion (2 reactions)
- diadinoxanthin and fucoxanthin biosynthesis (5 reactions)
- echinenone and zeaxanthin biosynthesis (Synechocystis) (6 reactions)
- flexixanthin biosynthesis (5 reactions)
- isorenieratene biosynthesis I (actinobacteria) (4 reactions)
- isorenieratene biosynthesis II (Chlorobiaceae) (2 reactions)
- lactucaxanthin biosynthesis (3 reactions)
- lauryl-hydroxychlorobactene glucoside biosynthesis (3 reactions)
- lutein biosynthesis (4 reactions)
- myxol-2' fucoside biosynthesis (10 reactions)
- neoxanthin biosynthesis (2 reactions)
- neurosporaxanthin biosynthesis (7 reactions)
- neurosporene biosynthesis (5 reactions)
- nostoxanthin biosynthesis (2 reactions)
- okenone biosynthesis (5 reactions)
- sarcinaxanthin diglucoside biosynthesis (5 reactions)
- spheroidene and spheroidenone biosynthesis (8 reactions)
- spirilloxanthin and 2,2'-diketo-spirilloxanthin biosynthesis (11 reactions)
- staphyloxanthin biosynthesis (11 reactions)
- superpathway of carotenoid biosynthesis in plants (43 reactions)
- synechoxanthin biosynthesis (12 reactions)
- trans-lycopene biosynthesis I (6 reactions)
- trans-lycopene biosynthesis II (oxygenic phototrophs and green sulfur bacteria) (18 reactions)
- violaxanthin, antheraxanthin and zeaxanthin interconversion (12 reactions)
- zeaxanthin biosynthesis (4 reactions)
- zeaxanthin-β-D-diglucoside biosynthesis (4 reactions)